Receptor: Slc1a2
Organism: Mus musculus
Protein name: Excitatory amino acid transporter 2

Ligands in cell-cell communication lists:
L-Aspartic acid: listed by MEBOCOST; metabolite transporter; PMID 31269432